# CNPY4
Organism: Homo sapiens
Identifier: Q8N129
Protein name: Protein canopy homolog 4

Regulation collected from pathway and interaction resources:
AR (Androgen receptor) regulates transcription of CNPY4 [HTRIdb; PMID 20610535]
E2F4 (Transcription factor E2F4) regulates transcription of CNPY4 [HTRIdb; PMID 17531812]
FOXP3 (Forkhead box protein P3) regulates transcription of CNPY4 [HTRIdb; PMID 20554955]
Binding partners, no direction known: ARL4D [HPRD, SPIKE; PMID 16169070]

Intercellular roles and location: ecm, extracellular, intracellular, secreted